2-phenyl-4,4,5,5-tetramethylimidazoline-1-oxyl-3-oxide
organism not stated, Comparative Toxicogenomics Database, MeSH C079391

Interactions in context:
- 2-phenyl-4,4,5,5-tetramethylimidazoline-1-oxyl-3-oxide analog inhibits the reaction [[Hypoxanthine co-treated with XDH protein] results in increased reduction of Nitroblue Tetrazolium] (PMID 9630350)
